Reaction: narbomycin,reduced ferredoxin:oxygen oxidoreductase (novapikromyin-forming)
KEGG reaction R10627

[Equation]
Narbomycin + 4 Reduced ferredoxin + 4 H+ + 2 Oxygen <=> Novapikromycin + 4 Oxidized ferredoxin + 2 H2O

[Compounds]
  H2O (C00001, H2O)
  Oxygen (C00007, O2)
  H+ (C00080, H)
  Reduced ferredoxin (C00138)
  Oxidized ferredoxin (C00139)
  Narbomycin (C11998, C28H47NO7)
  Novapikromycin (C20740, C28H47NO9)

[Substrate-product pairs]
  Narbomycin / Novapikromycin (RC03213)

[Pathways]
  Biosynthesis of 12-, 14- and 16-membered macrolides (map00522)
  Biosynthesis of secondary metabolites (map01110)

[Enzymes]
  pikromycin synthase (EC 1.14.15.33)
  Transferred to 1.14.15.33 (EC 1.14.13.185)

[Orthologs]
  pikromycin synthase (pikC, CYP107L, K16006)

[Cross-references]
  RHEA: 40538
